Zfp568 (MGI:MGI:2142347)
Organism: Mus musculus
Type: Gene Ontology causal activity model

Annotated activities:
- Zfp568 acts causally upstream of or within convergent extension involved in axis elongation [mutant phenotype: PMID 18701545]
- Zfp568 acts causally upstream of or within convergent extension involved in neural plate elongation [mutant phenotype: PMID 18701545]
- Zfp568 acts causally upstream of or within regulation of cell communication [mutant phenotype: PMID 21094155]
- Zfp568 acts causally upstream of or within negative regulation of transcription by RNA polymerase II [genetic interaction: PMID 22110054]
- Zfp568 acts causally upstream of or within embryonic placenta morphogenesis [mutant phenotype: PMID 21094155]
- Zfp568 has protein binding; input Trim28 [physical interaction: PMID 22110054]
Other statements:
- Zfp568 (located in nucleus) [direct assay: PMID 22110054]